Curated lipid reactions of one Homo sapiens enzyme (SwissLipids):

- (5Z,8Z,11Z,14Z)-eicosatetraenoate + 2 O2 => Prostaglandin G2 [RHEA:42597]
- Prostaglandin G2 + hydrogen donor => A + Prostaglandin H2 + H2O [RHEA:42601]

Together, these records describe PTGS1 (Prostaglandin G/H synthase 1, P23219), Homo sapiens.